# hsa-let-7c-3p
Organism: Homo sapiens
Identifier: MIMAT0026472

Regulation collected from pathway and interaction resources:
- LIN28A (Protein lin-28 homolog A) represses transcription of hsa-let-7c-3p [TransmiR; PMID 20935637, 21045151]
- AGO2 (Protein argonaute-2) induces transcription of hsa-let-7c-3p [TransmiR; PMID 19064005]
- AR (Androgen receptor) represses transcription of hsa-let-7c-3p [TransmiR; PMID 23503464]
- ESR1 (Estrogen receptor) induces transcription of hsa-let-7c-3p [TransmiR; PMID 25388283]
- EZH2 (Histone-lysine N-methyltransferase EZH2) represses transcription of hsa-let-7c-3p [TransmiR; PMID 22370893]
- FOXO3 (Forkhead box protein O3) induces transcription of hsa-let-7c-3p [TransmiR; PMID 28398822]
- HOXA10 (Homeobox protein Hox-A10) induces transcription of hsa-let-7c-3p [TransmiR; PMID 24736844]
- KHSRP (Far upstream element-binding protein 2) regulates transcription of hsa-let-7c-3p [TransmiR; PMID 22844247]
- LIN28B (Protein lin-28 homolog B) represses transcription of hsa-let-7c-3p [TransmiR; PMID 21482675]
- MYC (Myc proto-oncogene protein) represses transcription of hsa-let-7c-3p [TransmiR; PMID 19211792]
- PRDM1 (PR domain zinc finger protein 1) represses transcription of hsa-let-7c-3p [TransmiR; PMID 23298838]
- TRIM32 (E3 ubiquitin-protein ligase TRIM32) induces transcription of hsa-let-7c-3p [TransmiR; PMID 19269368]